CRR1 (SGD:S000004203)
Organism: Saccharomyces cerevisiae S288C
Type: Gene Ontology causal activity model

Annotated activities:
- CRR1 has hydrolase activity, acting on carbon-nitrogen (but not peptide) bonds [sequence similarity: PMID 15470107]
- CRR1 acts in ascospore wall assembly [mutant phenotype: PMID 15470107]
Other statements:
- CRR1 (located in ascospore wall) [direct assay: PMID 15470107]
- CRR1 (located in fungal-type vacuole) [high throughput direct assay: PMID 26928762]
- hydrolase activity, acting on carbon-nitrogen (but not peptide) bonds